PiRNA pathway in Drosophila ovaries
Host-transposable element coexistence: a matter of resistance, tolerance and trade-off. Séverine Chambeyron, et al. EMBO J. 2026 Jun;45(12). PMC13269885, F4

Schematic of the piRNA pathway in ovarian somatic cells and germ cells, highlighting key factors at each stage. Pathway roles and additional features of each factor are summarized in Table 2

Automatic matches of the figure's words to Homo sapiens gene names (unchecked): NXT1, NXF3, MAEL, GTSF1, ARX, NXF2, AGO3
